(2S)-4-propylidenepyrrolidine-2-carboxylate (cpd47507) in ModelSEED biochemistry

formula C8H13NO2, charge 0, mass 154.188; SMILES CC/C=C1\C[NH2+][C@H](C(=O)[O-])C1; InChIKey GJKQIVNHGYNBIL-NFNQMPKISA-N

Synonyms: DH-PPL

MetaCyc CPD-25718

Formed in:
- PPi + (2S)-4-propylidenepyrrolidine-2-carboxy-adenylate => ATP + (2S)-4-propylidenepyrrolidine-2-carboxylate (rxn57206)
- H+ + Reduced-Factor-F420 + (2S)-4-propylidene-2,3-dihydropyrrole-2-carboxylate <=> Oxidized-Factor-F420 + (2S)-4-propylidenepyrrolidine-2-carboxylate (rxn59228)